Caption: The metabolic route map for natural rubber (cis‐1,4‐polyisoprene) biosynthesis in plants, including the pathways for substrate synthesis, and their locations. Isopentenyl pyrophosphate (IPP), the monomeric subunit for rubber biosynthesis (orange arrow) is synthesized by two pathways, the mevalonic acid pathway (MVA, cytosolic, green arrows and numerals) and the methylerythritol pathway (MEP, plastidic, red arrows and lower case letters) from acetyl‐CoA or glyceraldehyde‐3‐phosphate and pyruvate, respectively. IPP and its stereoisomer dimethylallyl pyrophosphate (DMAPP) condense to form several allylic pyrophosphates (APPs), namely geranyl pyrophosphate (GPP, C10), farnesyl pyrophosphate (FPP, C15) and geranyl geranyl pyrophosphate (GGPP, C20). These APPs can be used as rubber chain initiators (blue arrow), FPP being the most common initiator, and are also the building blocks for terpenes such as chlorophyll, sterols, plant growth regulators, essential oils and so forth. Natural rubber biosynthesis is catalysed by rubber transferase complexes (magenta) bound to the proteolipid uni‐lamella membrane (light blue) of cytosolic rubber particles, and rubber is compartmentalized to the rubber particle interior. Key: MVA enzymes: PDC, pyruvate dehydrogenase complex; AACT, acetyl coenzyme A acetyltransferase; HMGS, hydroxymethylglutaryl coenzyme A synthase; HMGR, hydroxymethylglutaryl coenzyme A reductase; MK, mevalonate kinase; PMK, phosphomevalonate kinase; MDC, diphosphomevalonate decarboxylase. MVA substrates: 1. pyruvate; 2. acetyl coenzyme A; 3. acetoacetyl coenzyme A; 4. hydroxymethylglutaryl coenzyme A; 5. mevalonate; 6. phosphomevalonate; 7. diphosphomevalonate. MEP enzymes: DXS, 1‐deoxy‐D‐xylulose 5‐phosphate synthase; DXR, 1‐deoxy‐D‐xylulose 5‐phosphate reductoisomerase; MCT, 2‐C‐methyl‐D‐erythritol 4‐phosphate cytidylyltransferase; CMK,4‐(cytidine 5/‐diphospho)‐2‐C‐methyl‐D‐erythritol kinase; MDS, 2‐C‐methyl‐D‐erythritol 2,4‐cyclodiphosphate synthase; HDS, 4‐hydroxy‐3‐methylbut‐2‐enyl diphosphate synthase; HDR, 4‐hydroxy‐3‐methylbut‐2‐enyl diphosphate reductase. MEP substrates: a+, pyruvate and D‐glyceraldehyde 3‐phosphate; b. 1‐deoxy‐D‐xylulose 5‐phosphate; c. 2‐C‐methyl‐D‐erythritol 4‐phosphate; d. 4‐(cytidine 5/‐diphospho)‐2‐C‐methyl‐D‐erythritol; e. 2‐phospho‐4‐(cytidine 5/‐diphospho)‐2‐C‐methyl‐D‐ erythritol; f. 2‐C‐methyl‐D‐erythritol 2,4‐cyclodiphosphate; g. (E)‐4‐hydroxy‐3‐methylbut‐2‐enyl diphosphate. RP, rubber particle; RT‐ase, rubber transferase complex; P, non‐RT‐ase rubber particle‐associated proteins; complexes; PL, proteolipid unilamella membrane; NR, natural rubber polymers.
Paper: Natural rubber biosynthesis in plants, the rubber transferase complex, and metabolic engineering progress and prospects. Sam Cherian, et al. Plant Biotechnol J. 2019 Nov;17(11):2041-2061. PMC6790360, Figure 1
Pathway figure: The metabolic route map for natural rubber (cis‐1,4‐polyisoprene) biosynthesis in plants, including the pathways for substrate synthesis, and their locations
